PKN1 (protein kinase N1)
Homo sapiens, PhosphoSitePlus regulatory sites

Protein type: EC 2.7.11.13; KINASE; Kinase, protein; Protein kinase, AGC; Protein kinase, Ser/Thr (non-receptor)
UniProt: Q16512

Modified sites with a known effect (5):
- S533 phosphorylation: ATGTGTFsPGASPGS | function: enzymatic activity, induced | process: carcinogenesis, induced; cell motility, induced; cell growth, induced | note: induces anchorage-independent cell growth | PMID 31981797
- S537 phosphorylation: GTFSPGAsPGSEART | function: enzymatic activity, induced | process: carcinogenesis, induced; cell motility, induced; cell growth, induced | note: induces anchorage-independent cell growth | PMID 31981797
- S562 phosphorylation: LGTDSDSsPQKSSRD | function: enzymatic activity, induced | process: carcinogenesis, induced; cell motility, induced; cell growth, induced | note: induces anchorage-independent cell growth | PMID 31981797
- T774 phosphorylation: GYGDRTStFCGTPEF | domain Pkinase | function: molecular association, regulation; enzymatic activity, induced | process: cytoskeletal reorganization | protein binding: HADHB (induced); HADHA (induced); PDK1 (induced) | PMID 10753910; 10792047; 26296974
- S916 phosphorylation: TGEAPTLsPPRDARP | domain Pkinase_C | function: enzymatic activity, induced | process: carcinogenesis, induced; cell motility, induced; cell growth, induced | note: induces anchorage-independent cell growth | PMID 31981797
